EC 1.6.99.1: NADPH dehydrogenase (BRENDA) (part 2 of 2)

Molecular weight:
- 114400 Da (gel filtration, GST-tagged protein); Bacillus subtilis [Fitzpatrick 2004]
- 147000 Da (gel filtration, native protein); Bacillus subtilis [Fitzpatrick 2004]
- 147000 Da (gel fitration); Bacillus subtilis [Fitzpatrick 2003]
- 235000 Da (gel filtration); Xenopus laevis [Kerschbaum 2000]
- 247500 Da (gel filtration, GST-tagged protein); Bacillus subtilis [Fitzpatrick 2004]
- 32600 Da; Zymomonas mobilis [Classen 2013]
- 37400 Da (4 * 37400, SDS-PAGE, native protein, 4 * 62900, SDS-PAGE, GST-tagged protein, in 3:1 dimer/tetramer equilibrium); Bacillus subtilis [Fitzpatrick 2004]
- 374000 Da (4 * 374000, SDS-PAGE, recombinant protein); Bacillus subtilis [Fitzpatrick 2003]
- 38300 Da (2 * 38300, SDs-PAGE, His-tagged protein, 2 * 62900, SDS-PAGE, GST-tagged protein, in 3:1 dimer/tetramer equilibrium); Bacillus subtilis [Fitzpatrick 2004]
- 41700 Da (x * 41700, calculated from amino acid sequence); Zymomonas mobilis [Classen 2013]
- 42400 Da (x * 45890, deduced from gene sequence, x * 42400, SDS-PAGE); Candida macedoniensis [Kataoka 2002]
- 44889 Da (x * 44889, calculation from nucleotide sequence); Saccharomyces pastorianus [Saito 1990]
- 45890 Da (x * 45890, deduced from gene sequence, x * 42400, SDS-PAGE); Candida macedoniensis [Kataoka 2002]
- 50000 Da (2 * 50000); Saccharomyces pastorianus [Fox 1990]
- 62900 Da (2 * 38300, SDs-PAGE, His-tagged protein, 2 * 62900, SDS-PAGE, GST-tagged protein, in 3:1 dimer/tetramer equilibrium); Bacillus subtilis [Fitzpatrick 2004]
- 62900 Da (4 * 37400, SDS-PAGE, native protein, 4 * 62900, SDS-PAGE, GST-tagged protein, in 3:1 dimer/tetramer equilibrium); Bacillus subtilis [Fitzpatrick 2004]
- 76500 Da (gel filtration, His-tagged protein); Bacillus subtilis [Fitzpatrick 2004]

pH optimum:
- 7 (assay at); Trypanosoma cruzi [Okamoto 2011]
- 7.4 (assay at); Lithobates catesbeianus [Rigon 2013]

Temperature optimum:
- 25 °C (assay at); Trypanosoma cruzi [Okamoto 2011]
- 37 °C (assay at); Lithobates catesbeianus [Rigon 2013]

Crystal structure:
- purified enzyme, hanging drop vapor diffusion method, mixing of 0.002 ml of protein solution containing 14 mg/mL in 25 mM Tris-HCl, pH 8.0, containing 100 mM NaCl, and 1 mM 2-mercaptoethanol, with 0002 ml of 28% w/v PEG 1500, and 0.3 M ammonium fluoride, equilibration against 0.5 ml of reservoir solution, 19°C, 10 days, crystalline forms I and II, X-ray diffraction structure determination and analysis at 1.27 A and 2.0 A resolution, respectively; Trypanosoma cruzi [Coyle 2010]
- purified recombinant enzyme in a ternary complex with inhibitor 12-oxophytodienoate and FMN, X-ray diffraction structure determination and analysis at 2.05 A resolution; Trypanosoma cruzi [Okamoto 2011]

Cloning:
- expressed in Escherichia coli BL21(DE3) cells; Zymomonas mobilis [Classen 2013]
- expression in Escherichia coli; Candida macedoniensis, Shewanella oneidensis [Kataoka 2002, Brige 2006]
- expression of N-terminally His6-tagged enzyme in Escherichia coli strain BL21(DE3); Trypanosoma cruzi [Coyle 2010]
- overexpression of the enzyme in Escherichia coli; Trypanosoma cruzi [Okamoto 2011]

Purification:
- N-terminal glutathione-S-transferase fusion and a C-terminal His-tagged form expressed in Escherichia coli; Bacillus subtilis [Fitzpatrick 2004]
- Ni-NTA column chromatography; Zymomonas mobilis [Classen 2013]
- recombinant glutathione-S-transferase-tagged enzyme; Shewanella oneidensis [Brige 2006]
- recombinant N-terminally His6-tagged enzyme from Escherichia coli strain BL21(DE3) by affinity chromatography; Trypanosoma cruzi [Coyle 2010]

Application:
- analysis (enhanced specificity of histochemical enzyme reaction for nitric oxide synthase-1 in presence of 2 M urea); Mus musculus [Baum 2002]
- analysis (localization pattern of nitric oxide synthase through enzyme staining, intensity of staining differs in the optic lobes of male and female animals); Ceratitis capitata [Roda 2004]
- synthesis (production of (6R)-levodione in Escherichia coli expressing the enzyme plus glucose dehydrogenase with a molar yield of 95%); Candida macedoniensis [Kataoka 2002]

Names used:
- 2-cyclohexen-1-one; Bacillus subtilis [Lonsdale 2015]
- NADP-d; Rattus norvegicus [Racekova 2005]
- NADPH diaphorase; Mus musculus, Homo sapiens [Kim 2005, Garbossa 2005]
- NADPH-d; Homo sapiens, Sus scrofa, Vicia faba [Garbossa 2005, Andronowska 2005, Zou 2012]
- NADPH-dependent cyclohexenone reductase; Zymomonas mobilis [Classen 2013]
- NADPH-diaphorase; Sus scrofa, Rattus norvegicus, Lithobates catesbeianus, Vicia faba [Andronowska 2005, Racekova 2005, Rigon 2013, Zou 2012]
- NCR; Zymomonas mobilis [Classen 2013]
- nicotinamide adenine dinucleotide phosphate diaphorase; Lithobates catesbeianus [Rigon 2013]
- nitric oxide synthase; Rattus norvegicus, Manduca sexta [Spessert 1994, Stengl 1996]
- nitric oxide synthase (identical to); Gallus gallus [De-Faria 1995]
- old yellow enzyme; Trypanosoma cruzi [Coyle 2010, Okamoto 2011]
- OYE; Saccharomyces cerevisiae, Trypanosoma cruzi [Nakagawa 2005, Coyle 2010, Okamoto 2011]
- OYE2; Saccharomyces cerevisiae [Trotter 2006]
- OYE3; Saccharomyces cerevisiae [Trotter 2006]
- SYE4; Shewanella oneidensis [Brige 2006]
- YqjM; Bacillus subtilis, Zymomonas mobilis [Fitzpatrick 2004, Classen 2013, Lonsdale 2015]

References:
[Saito 1990] Saito, K.; Davio, M.; Lockridge, O.; Massey, V. The cloning of old yellow enzyme (1990), Flavins and Flavoproteins (Proc. Int. Symp. , 10th, Meeting Date 1990, Curti, B. , Ronchi S. , Zanetti, G. , eds. ) de Gruyter, Berlin, New York, , 349-352.
[Fox 1990] Fox, K.M.; Jacques, S.M.; Karplus, P.A. Crystallization and characterization of old yellow enzyme (1990), Flavins and Flavoproteins (Proc. Int. Symp. , 10th, Meeting Date 1990, Curti, B. , Ronchi S. , Zanetti, G. , eds. ) de Gruyter, Berlin, New York, , 353-356.
[De-Faria 1995] De-Faria, M.H.; do-Nascimento, J.L.M.; Paes-de-Carvalho, R. Biochemical characterization of NADPH-diaphorase in the chick embryo retina: Stimulation by calcium ions and inhibition by arginine analogs (1995), Braz. J. Med. Biol. Res., 28, 252-255.
[Kerschbaum 2000] Kerschbaum, H.H.; Huang, S.; Xie, M.; Hermann, A. NADPH-diaphorase activity and nitric oxide synthase activity in the kidney of the clawed frog, Xenopus laevis (2000), Cell Tissue Res., 301, 405-411.
[Spessert 1994] Spessert, R.; Layes, E. Fixation conditions affect the intensity but not the pattern of NADPH-diaphorase staining as a marker for neuronal nitric oxide synthase in rat olfactory bulb (1994), J. Histochem. Cytochem., 42, 1309-1315.
[Stengl 1996] Stengl, M.; Zintl, R. NADPH diaphorase activity in the antennae of the hawk moth Manduca sexta (1996), J. Exp. Biol., 199, 1063-1072.
[Baum 2002] Baum, O.; Miethke, A.; Wockel, A.; Willerding, G.; Planitzer, G. The specificity of the histochemical NADPH diaphorase reaction for nitric oxide synthase-1 in skeletal muscles is increased in the presence of urea (2002), Acta Histochem., 104, 3-14.
[Kataoka 2002] Kataoka, M.; Kotaka, A.; Hasegawa, A.; Wada, M.; Yoshizumi, A.; Nakamori, S.; Shimizu, S. Old Yellow Enzyme from Candida macedoniensis catalyzes the stereospecific reduction of the C=C bond of ketoisophorone (2002), Biosci. Biotechnol. Biochem., 66, 2651-2657.
[Roda 2004] Roda, E.; Municchi, E.; Conforti, E.; Pisu, M.B.; Gomulski, L.M.; Malacrida, A.R.; Bernocchi, G. Nitric oxide synthase-dependent NADPH-diaphorase activity in the optic lobes of male and female Ceratitis capitata mutants (2004), Eur. J. Histochem., 48, 141-150.
[Fitzpatrick 2003] Fitzpatrick, T.B.; Amrhein, N.; Macheroux, P. Characterization of YqjM, an Old Yellow Enzyme homolog from Bacillus subtilis involved in the oxidative stress response (2003), J. Biol. Chem., 278, 19891-19897.
[Fitzpatrick 2004] Fitzpatrick, T.B.; Auweter, S.; Kitzing, K.; Clausen, T.; Amrhein, N.; Macheroux, P. Structural and functional impairment of an Old Yellow Enzyme homologue upon affinity tag incorporation (2004), Protein Expr. Purif., 36, 280-291.
[Trotter 2006] Trotter, E.W.; Collinson, E.J.; Dawes, I.W.; Grant, C.M. Old yellow enzymes protect against acrolein toxicity in the yeast Saccharomyces cerevisiae (2006), Appl. Environ. Microbiol., 72, 4885-4892.
[Nakagawa 2005] Nakagawa, M.; Yamano, T.; Kuroda, K.; Nonaka, Y.; Tojo, H.; Fujii, S. A cytosolic cytochrome b5-like protein in yeast cell accelerating the electron transfer from NADPH to cytochrome c catalyzed by Old Yellow Enzyme (2005), Biochem. Biophys. Res. Commun., 338, 605-609.
[Brige 2006] Brige, A.; Van den Hemel, D.; Carpentier, W.; De Smet, L.; Van Beeumen, J.J. Comparative characterization and expression analysis of the four Old Yellow Enzyme homologues from Shewanella oneidensis indicate differences in physiological function (2006), Biochem. J., 394, 335-344.
[Kim 2005] Kim, M.J.; Kim, H.K.; Chung, J.H.; Lim, B.O.; Yamada, K.; Lim, Y.; Kang, S.A. Increased expression of hypothalamic NADPH-diaphorase neurons in mice with iron supplement (2005), Biosci. Biotechnol. Biochem., 69, 1978-1981.
[Garbossa 2005] Garbossa, D.; Fontanella, M.; Tomasi, S.; Ducati, A.; Vercelli, A. Differential distribution of NADPH-diaphorase histochemistry in human cerebral cortex (2005), Brain Res., 1034, 1-10.
[Andronowska 2005] Andronowska, A.; Wasowska, B.; Calka, J.; Doboszynska, T. Localization and correlation between NADPH-diaphorase and nitric oxide synthase isoforms in the porcine uterus during the estrous cycle (2005), Cell Tissue Res., 321, 243-250.
[Racekova 2005] Racekova, E.; Martoncikova, M.; Mitruskova, B.; Cizkova, D.; Orendacova, J. Age-related changes of NADPH-diaphorase positivity in the rat rostral migratory stream (2005), Cell. Mol. Neurobiol., 25, 1093-1105.
[Coyle 2010] Coyle, C.M.; Cheng, J.Z.; OConnor, S.E.; Panaccione, D.G. An old yellow enzyme gene controls the branch point between Aspergillus fumigatus and Claviceps purpurea ergot alkaloid pathways (2010), Appl. Environ. Microbiol., 76, 3898-3903.
[Rigon 2013] Rigon, F.; Rossato, D.; Auler, V.B.; Dal Bosco, L.; Faccioni-Heuser, M.C.; Partata, W.A. Effects of sciatic nerve transection on ultrastructure, NADPH-diaphorase reaction and serotonin-, tyrosine hydroxylase-, c-Fos-, glucose transporter 1- and 3-like immunoreactivities in frog dorsal root ganglion (2013), Braz. J. Med. Biol. Res., 46, 513-520.
[Okamoto 2011] Okamoto, N.; Yamaguchi, K.; Mizohata, E.; Tokuoka, K.; Uchiyama, N.; Sugiyama, S.; Matsumura, H.; Inaka, K.; Urade, Y.; Inoue, T. Structural insight into the stereoselective production of PGF2alpha by old yellow enzyme from Trypanosoma cruzi (2011), J. Biochem., 150, 563-568.
[Zou 2012] Zou, T.; Zheng, L.; Yuan, H.; Yuan, Y.; Wang, J. The nitric oxide production and NADPH-diaphorase activity in root tips of Vicia faba L. under copper toxicity (2012), Plant OMICS, 5, 115-121.
[Classen 2013] Classen, T.; Pietruszka, J.; Schuback, S. Revisiting the enantioselective sequence patterns in enoate reductases (2013), ChemCatChem, 5, 711-713.
[Lonsdale 2015] Lonsdale, R.; Reetz, M.T. Reduction of alpha,beta-unsaturated ketones by old yellow enzymes: mechanistic insights from quantum mechanics/molecular mechanics calculations (2015), J. Am. Chem. Soc., 137, 14733-14742.